One subsystem of Haiman2020 - Full Kinase Regulatory Model of Erythrocyte Glycolysis (BioModels MODEL2012150001), a genome-scale metabolic model of an unnamed organism: 5 reactions.

- H+ + PYK-adp-pep complex <=> ATP + PYK (pyk_R0_c) + Pyruvate in the cytosol. pyk_R0_AP catalyzation, no gene assigned.
- H+ + PYK-adp-pep-fdp complex (pyk_R1_AP_c) <=> ATP + PYK-fdp complex (pyk_R1_c) + Pyruvate in the cytosol. pyk_R1_AP catalyzation, no gene assigned.
- H+ + PYK-adp-pep-fdp complex (pyk_R2_AP_c) <=> ATP + PYK-fdp complex (pyk_R2_c) + Pyruvate in the cytosol. pyk_R2_AP catalyzation, no gene assigned.
- H+ + PYK-adp-pep-fdp complex (pyk_R3_AP_c) <=> ATP + PYK-fdp complex (pyk_R3_c) + Pyruvate in the cytosol. pyk_R3_AP catalyzation, no gene assigned.
- H+ + PYK-adp-pep-fdp complex (pyk_R4_AP_c) <=> ATP + PYK-fdp complex (pyk_R4_c) + Pyruvate in the cytosol. pyk_R4_AP catalyzation, no gene assigned.

Subsystem: PYK catalyzation